MNXR201970: reaction in the MetaNetX namespace

Reaction: (R)-benzodiazepinedione + dimethylallyl diphosphate = diphosphate + (2S,3R,11R)-aszonalenin
Mass and charge balanced.
Compounds:
- (R)-benzodiazepinedione (MNXM1100947; chebi:188914), C18H15N3O2, charge 0, SMILES O=C1N[C@H](CC2=CNC3=C2C=CC=C3)C(=O)NC2=C1C=CC=C2
- dimethylallyl diphosphate (MNXM132; chebi:57623), C5H9O7P2, charge -3, SMILES CC(C)=CCOP(=O)([O-])OP(=O)([O-])[O-]
- diphosphate (MNXM11; chebi:33019), HO7P2, charge -3, SMILES [H]OP(=O)([O-])OP(=O)([O-])[O-]
- (2S,3R,11R)-aszonalenin (MNXM1377913; chebi:192690), C23H23N3O2, charge 0, SMILES C=CC(C)(C)[C@@]12C[C@@H]3C([O-])=[NH+]C4=CC=CC=C4C(=O)N3[C@@H]1NC1=CC=CC=C12

The same reaction in each source database:
- Rhea 73727: (R)-benzodiazepinedione + dimethylallyl diphosphate = (2S,3R,11R)-aszonalenin + diphosphate
